Organism: Homo sapiens
Source: DisGeNet, disease

Members (4):
CYP24A1, POMC, PTH, SLC34A1

Category: Hypercalciuria